An enzyme

Reaction
- (1) D-gluconate = 2-dehydro-3-deoxy-D-gluconate + H2O
- (2) D-galactonate = 2-dehydro-3-deoxy-D-galactonate + H2O

Reactions in KEGG
- D-Gluconic acid <=> 2-Dehydro-3-deoxy-D-gluconate + H2O (R01538)
- D-Galactonate <=> 2-Dehydro-3-deoxy-D-galactonate + H2O (R03033)

Substrates
- D-gluconate; D-galactonate

Products
- 2-dehydro-3-deoxy-D-gluconate; H2O; 2-dehydro-3-deoxy-D-galactonate

Pathways
- Pentose phosphate pathway (map00030)
- Galactose metabolism (map00052)
- Metabolic pathways (map01100)
- Microbial metabolism in diverse environments (map01120)

Name of this enzyme: gluconate/galactonate dehydratase
EC 4.2.1.140
Class: Lyases > Carbon-oxygen lyases > Hydro-lyases
Systematic name: D-gluconate/D-galactonate hydro-lyase
Also called: gluconate dehydratase (ambiguous); Sso3198 (gene name); Pto0485 (gene name)

Comment
- The enzyme is involved in glucose and galactose catabolism via the nonphosphorylative variant of the Entner-Doudoroff pathway in Picrophilus torridus [3] and via the branched variant of the Entner-Doudoroff pathway in Sulfolobus solfataricus [1,2]. In vitro it utilizes D-gluconate with 6-10 fold higher catalytic efficiency than D-galactonate [1,3]. It requires Mg2+ for activity [1,2]. cf. EC 4.2.1.6, galactonate dehydratase, and EC 4.2.1.39, gluconate dehydratase.

Orthologs
- gluconate/galactonate dehydratase (gnaD, K05308)

History
- EC 4.2.1.140 created 2013

References
- Lamble HJ et al. Gluconate dehydratase from the promiscuous Entner-Doudoroff pathway in Sulfolobus solfataricus. FEBS Lett 576:133-6 (2004) PMID:15474024
- Ahmed H et al. The semi-phosphorylative Entner-Doudoroff pathway in hyperthermophilic archaea: a re-evaluation. Biochem J 390:529-40 (2005) PMID:15869466
- Reher M et al. The nonphosphorylative Entner-Doudoroff pathway in the thermoacidophilic euryarchaeon Picrophilus torridus involves a novel 2-keto-3-deoxygluconate- specific aldolase. J Bacteriol 192:964-74 (2010) PMID:20023024
